RCE1: pathway-derived functional interactions
Reactome functional interaction network. Organism: Homo sapiens.

RCE1 acts on [catalysis] HRAS, KRAS, NRAS.
RCE1 is acted on by [catalysis, same complex] USP17L2.